Transcription factor: MEF2A (myocyte enhancer factor 2A)
Species: Homo sapiens
Database: HTRIdb
Content: experimentally verified transcription factor binding to human genes, grouped by technique and paper

Chromatin Immunoprecipitation, PMID 18198354 (1):
- SLC2A4 (solute carrier family 2 member 4)

Chromatin Immunoprecipitation, PMID 20009769 (1):
- DBH (dopamine beta-hydroxylase)

Chromatin Immunoprecipitation, PMID 21468593 (1):
ZNF266
